Pathway figure: Advances in the Immune Regulatory Role of Non-Coding RNAs (miRNAs and lncRNAs) in Insect-Pathogen Interactions
Paper: Advances in the Immune Regulatory Role of Non-Coding RNAs (miRNAs and lncRNAs) in Insect-Pathogen Interactions. Ulrich Aymard Ekomi Moure, et al. Front Immunol. 2022;13:856457. PMC9020863, F4

Caption: Insect immune defense modulation by miRNAs upon pathogenic invaders. Upon fungal invasion, insect miRNAs can silence fungal virulence genes, such as C6TF and Sec2p, and inhibits its replication (blue). Upon bacterial invasion, insect miRNAs individually or synergistically regulate the Toll pathway key components (Tube, Dorsal, Dif, etc.) positively, leading to activation of AMP gene effectors and inhibition of bacterial replication. Those elements can negatively modulate the same signaling at the late stage of the infection, decreasing the AMP gene expression for insect immune homeostasis. On the other hand, insect miRNAs can promote bacterial replication by inhibiting the JNK signaling pathway and indirectly those under its control (ROS, PO, phagocytosis) (in the pea aphid Acyrthosiphon pisum, for instance) (brown). Lastly, IBP2 is significantly upregulated upon viral invasion of insects. The latter’s expression is drastically repressed by insect miRNAs, leading to viral replication. In contrast, insect miRNAs inhibit viral replication by downregulating components (URM) of the ubiquitinylation process (green).
